Automatic matches of the figure's words to Homo sapiens gene names (unchecked): CRP, TNF, IL10, FOXP3, STAT3

Caption: Interaction between Trp metabolites and AS. Kyn significantly boosted OPG and OCN expressions by enhancing bone mineralization and suppressing RANKL-mediated OC differentiation. There was an inverse relationship between 5-HT levels and pCREB activation. Melatonin showed a positive correlation with OCN and IL-1β expression, as well as BASDAI, BASFI, the duration of morning stiffness, and CRP levels. IAA derived from gut microbiota down-regulated cytokine levels including TNF-α, IL-6, IL-17A, and IL-23, as well as improved the generation of anti-inflammatory cytokine IL-10. IAA could also enhance the intestinal barrier, relieve pathological changes, and reshape the gut microbiota. IAA stimulated the AhR pathway, up-regulating FoxP3 and increased Treg cells, down-regulating RORγt and STAT3, and decreasing Th17 cells. [All original elements used in the schematic figures are acquired from Servier Medical Art (http://smart.servier.com/).]
Paper: Aberrant Tryptophan Metabolism Manipulates Osteochondral Homeostasis. Tingwen Xiang, et al. Research (Wash D C). 2025 Jun 10;8(NA). PMC12150400, F6
Pathway figure: Interaction between Trp metabolites and AS
